ZNF426 (Homo sapiens): relations recorded in Comparative Toxicogenomics Database
This database curates links between chemicals and genes. Its gene-to-gene pairs are inferred by rule, often only because both genes are linked to the same chemical, so the cited papers may not show a direct effect.

ZNF426 has its state changed by AQP7 [PMID 11972053, 32406909]; AQP9 [PMID 11972053, 19341753, 32406909]; AS3MT [PMID 28537708, 32406909]; CTSL [PMID 23968587, 32406909]; GSTO1 [PMID 16930657, 32406909]; PNP [PMID 12928150, 19248796, 32406909]; SLCO1B1 [PMID 16479312, 32406909].
ZNF426 is affected by 17beta-estradiol [PMID 17404688]; Lactic Acid [PMID 30851411]; N(alpha)-methyl-L-tryptophan [PMID 31054353]; Resveratrol [PMID 23557933]; aristolochic acid A [PMID 33212167]; arsenite(3-) [PMID 32406909]; atrazine [PMID 22378314]; benzo[a]pyrene [PMID 27901495]; benzo[a]pyrene diol epoxide I [PMID 20018196]; cisplatin [PMID 27392435]; copper(II) sulfate [PMID 19549813]; doxorubicin [PMID 29803840]; ozone [PMID 35430440]; progesterone [PMID 17404688]; sodium arsenite [PMID 34032870]; temozolomide [PMID 31758290]; urethane [PMID 28818685].
ZNF426 is in a complex with G3BP1.